Pathway: peptidoglycan biosynthesis
Organism: Salmonella dublin (strain CT_02021853)

Class: Cell wall biogenesis

Member: Phospho-N-acetylmuramoyl-pentapeptide-transferase, gene mraY (SeD_A0134), UniProt B5FI69, EC 2.7.8.13
  UDP-N-acetyl-alpha-D-muramoyl-L-alanyl-gamma-D-glutamyl-meso-2,6-diaminopimeloyl-D-alanyl-D-alanine + di-trans,octa-cis-undecaprenyl phosphate = di-trans,octa-cis-undecaprenyl diphospho-N-acetyl-alpha-D-muramoyl-L-alanyl-D-glutamyl-meso-2,6-diaminopimeloyl-D-alanyl-D-alanine + UMP [RHEA:28386]
  Cofactors: Mg(2+)
  Location: Cell inner membrane; Multi-pass membrane protein
  Evidence for the pathway: by sequence model
Member: Biosynthetic peptidoglycan transglycosylase, gene mtgA (SeD_A3685), UniProt B5FIQ6, EC 2.4.99.28
  [GlcNAc-(1->4)-Mur2Ac(oyl-L-Ala-gamma-D-Glu-L-Lys-D-Ala-D-Ala)](n)-di-trans,octa-cis-undecaprenyl diphosphate + beta-D-GlcNAc-(1->4)-Mur2Ac(oyl-L-Ala-gamma-D-Glu-L-Lys-D-Ala-D-Ala)-di-trans,octa-cis-undecaprenyl diphosphate = [GlcNAc-(1->4)-Mur2Ac(oyl-L-Ala-gamma-D-Glu-L-Lys-D-Ala-D-Ala)](n+1)-di-trans,octa-cis-undecaprenyl diphosphate + di-trans,octa-cis-undecaprenyl diphosphate + H(+) [RHEA:23708]
  Location: Cell inner membrane; Single-pass membrane protein
  Function: Peptidoglycan polymerase that catalyzes glycan chain elongation from lipid-linked precursors.
  Evidence for the pathway: by sequence model
Member: UDP-N-acetylglucosamine 1-carboxyvinyltransferase, gene murA (SeD_A3666), UniProt B5FIN7, EC 2.5.1.7
  phosphoenolpyruvate + UDP-N-acetyl-alpha-D-glucosamine = UDP-N-acetyl-3-O-(1-carboxyvinyl)-alpha-D-glucosamine + phosphate [RHEA:18681]
  Location: Cytoplasm
  Function: Cell wall formation. Adds enolpyruvyl to UDP-N-acetylglucosamine.
  Evidence for the pathway: by sequence model
Member: UDP-N-acetylmuramate--L-alanine ligase, gene murC (SeD_A0138), UniProt B5FI73, EC 6.3.2.8
  UDP-N-acetyl-alpha-D-muramate + L-alanine + ATP = UDP-N-acetyl-alpha-D-muramoyl-L-alanine + ADP + phosphate + H(+) [RHEA:23372]
  Location: Cytoplasm
  Evidence for the pathway: by sequence model
Member: UDP-N-acetylglucosamine--N-acetylmuramyl-(pentapeptide) pyrophosphoryl-undecaprenol N-acetylglucosamine transferase, gene murG (SeD_A0137), UniProt B5FI72, EC 2.4.1.227
  di-trans,octa-cis-undecaprenyl diphospho-N-acetyl-alpha-D-muramoyl-L-alanyl-D-glutamyl-meso-2,6-diaminopimeloyl-D-alanyl-D-alanine + UDP-N-acetyl-alpha-D-glucosamine = di-trans,octa-cis-undecaprenyl diphospho-[N-acetyl-alpha-D-glucosaminyl-(1->4)]-N-acetyl-alpha-D-muramoyl-L-alanyl-D-glutamyl-meso-2,6-diaminopimeloyl-D-alanyl-D-alanine + UDP + H(+) [RHEA:31227]
  Location: Cell inner membrane; Peripheral membrane protein; Cytoplasmic side
  Function: Cell wall formation. Catalyzes the transfer of a GlcNAc subunit on undecaprenyl-pyrophosphoryl-MurNAc-pentapeptide (lipid intermediate I) to form undecaprenyl-pyrophosphoryl-MurNAc-(pentapeptide)GlcNAc (lipid intermediate II).
  Evidence for the pathway: by sequence model
